Reduced expression levels of Progranulin (GRN) are present from early embryonic life
Wnt Signaling as a Potential Therapeutic Target for Frontotemporal Dementia. Željka Korade, et al. Neuron. ;71(6):955-957. PMC3183459, F1

Reduced expression levels of Progranulin (GRN) are present from early embryonic life. However, the clinical symptoms of disease arise more than half a century later. Initially, the disease is in its latent, compensated phase. During this time the pathophysiological events slowly progress, but compensatory mechanisms presumably prevent the emergence of the disease phenotype. In this latent disease phase, progranulin deficiency triggers a complex dysregulation of the Wnt signaling pathway, where gene products belonging to the stimulatory, canonical Wnt pathway are upregulated, while negative regulators of Wnt signaling show reduced expression levels. This results in disruption of mitochondrial energy metabolism, inefficient protein degradation and altered cell cycling. At this phase, Wnt dysregulation might be, at least partially, a compensatory event, which is likely to become detrimental over a prolonged period of time. The neurodegenerative phase is characterized by lysosomal alterations, appearance of complex inflammatory processes, disrupted synaptic transmission, myelination defects and appearance of TDP-43 inclusions, which jointly lead to neuronal death. During this neurodegenerative phase Wnt signaling changes are likely to be detrimental to brain function, rather than compensatory. The molecular pathology and cell loss ultimately result in functional disturbances and clinical diagnosis of FTD.
